e_coli_core: Biomass and maintenance functions
Organism: Escherichia coli str. K-12 substr. MG1655
2 reactions.

reaction | equation | compartment | EC | gene rule | PMID
ATPM: ATP maintenance requirement | H2O + ATP → H+ + Phosphate + ADP | cytosol | 3.6.1.15, 3.6.1.3, 3.6.1.5 | - | -
BIOMASS_Ecoli_core_w_GAM: Biomass Objective Function with GAM | 0.2557 L-Glutamine + 4.9414 L-Glutamate + 59.81 H2O + 3.547 NAD+ + 13.0279 NADPH + 1.496 3-Phospho-D-glycerate + 1.7867 Oxaloacetate + 0.5191 Phosphoenolpyruvate + 2.8328 Pyruvate + 0.8977 Alpha-D-Ribose 5-phosphate + 3.7478 Acetyl-CoA + 59.81 ATP + 0.361 D-Erythrose 4-phosphate + 0.0709 D-Fructose 6-phosphate + 0.129 Glyceraldehyde 3-phosphate + 0.205 D-Glucose 6-phosphate → 59.81 H+ + 3.547 NADH + 13.0279 NADP+ + 59.81 Phosphate + 59.81 ADP + 4.1182 2-Oxoglutarate + 3.7478 CoA | cytosol | - | - | -